# SYT1, synaptotagmin I (Homo sapiens)

Lipid-related gene in the LIPID MAPS Proteome Database (LMP000542). Gene ID 6857. UniProt P21579, J3KQA0.

Synonyms: P65; SVP65; SYT
Map Location: 12cen-q21
Summary: The synaptotagmins are integral membrane proteins of synaptic vesicles thought to serve as Ca(2+) sensors in the process of vesicular trafficking and exocytosis. Calcium binding to synaptotagmin-1 participates in triggering neurotransmitter release at the synapse (Fernandez-Chacon et al., 2001 [PubMed 11242035]).[supplied by OMIM, Jul 2010]
Cofactor: Name=Ca(2+); Xref=ChEBI
Function: May have a regulatory role in the membrane interactions during trafficking of synaptic vesicles at the active zone of the synapse. It binds acidic phospholipids with a specificity that requires the presence of both an acidic head group and a diacyl backbone. A Ca(2+)-dependent interaction between synaptotagmin and putative receptors for activated protein kinase C has also been reported. It can bind to at least three additional proteins in a Ca(2+)-independent manner; these are neurexins, syntaxin and AP2.
Similarity: Belongs to the synaptotagmin family.
Similarity: Contains 2 C2 domains. {ECO
Subcellular Location: Cytoplasmic vesicle, secretory vesicle, synaptic vesicle membrane; Single-pass membrane protein. Cytoplasmic vesicle, secretory vesicle, chromaffin granule membrane; Single-pass membrane protein. Cytoplasm. Note=Synaptic vesicles and chromaffin granules.
Subunit: Homotetramer (Probable). Interacts with SCAMP5, STON2, SV2A, SV2B, SV2C and RIMS1. Forms a complex with SV2B, syntaxin 1 and SNAP25 (By similarity).
KEGG pathways: Synaptic vesicle cycle
Reactome pathways: Toxicity of botulinum toxin type B (BoNT/B); Toxicity of botulinum toxin type G (BoNT/G)
GO function: 1-phosphatidylinositol binding (TAS); calcium-dependent phospholipid binding (ISS); calcium ion binding (IEA); low-density lipoprotein particle receptor binding (IDA); phosphatidylinositol-4,5-bisphosphate binding (IEA); phosphatidylserine binding (IEA); SNARE binding (ISS); syntaxin-1 binding (TAS); transporter activity (IEA)
GO process: calcium ion-dependent exocytosis of neurotransmitter (ISS); detection of calcium ion (TAS); glutamate secretion (TAS); neurotransmitter secretion (TAS); positive regulation of calcium ion-dependent exocytosis (IEA); positive regulation of synaptic transmission (ISS); positive regulation of vesicle fusion (IEA); protein homooligomerization (TAS); regulation of exocytosis (TAS); regulation of regulated secretory pathway (ISS); regulation of synaptic transmission, glutamatergic (ISS); synaptic transmission (TAS); synaptic vesicle exocytosis (IEA); vesicle docking (IEA)
GO component: cell junction (IEA); clathrin-sculpted acetylcholine transport vesicle membrane (TAS); clathrin-sculpted gamma-aminobutyric acid transport vesicle membrane (TAS); clathrin-sculpted glutamate transport vesicle membrane (TAS); clathrin-sculpted monoamine transport vesicle membrane (TAS); dense core granule (IEA); endocytic vesicle membrane (TAS); excitatory synapse (IEA); integral component of membrane (IEA); neuron projection (ISS); plasma membrane (TAS); presynaptic membrane (IEA); synaptic vesicle (TAS); synaptic vesicle membrane (IEA)
Domains: C2 domain; Synaptotagmin; Synaptotagmin 1